Fatty acid biosynthesis in Rhizobium etli (strain CIAT 652)

Class: Lipid metabolism

Member: Acyl carrier protein, gene acpP (RHECIAT_CH0001512), UniProt B3PUU1
  Location: Cytoplasm
  Function: Carrier of the growing fatty acid chain in fatty acid biosynthesis.
  Evidence for the pathway: by sequence model
